Organism: Streptococcus pneumoniae (strain 70585)

Sub-pathway: AMP from ADP
Step 1 of 1: Adenylate kinase, gene adk (SP70585_0286), UniProt C1CAN3, EC 2.7.4.3
  AMP + ATP = 2 ADP [RHEA:12973]
  Location: Cytoplasm
  Evidence for the pathway: by sequence model

Sub-pathway: AMP from adenine
Step 1 of 1: Adenine phosphoribosyltransferase, gene apt (SP70585_1618), UniProt C1C8G8, EC 2.4.2.7
  AMP + diphosphate = 5-phospho-alpha-D-ribose 1-diphosphate + adenine [RHEA:16609]
  Location: Cytoplasm
  Function: Catalyzes a salvage reaction resulting in the formation of AMP, that is energically less costly than de novo synthesis.
  Evidence for the pathway: by sequence model

Pathway: AMP biosynthesis via salvage pathway (purine metabolism) in Streptococcus pneumoniae (strain 70585).
